Increase, Preneoplastic foci (hepatocytes) leads to Increase, hepatocellular adenomas and carcinomas
Key event relationship 774, AOP-Wiki
Upstream event: Increase, Preneoplastic foci (hepatocytes)
Downstream event: Increase, hepatocellular adenomas and carcinomas

Taxa (evidence): rat (high), mouse (high)
Life stages: Adults (high)
Sex: Mixed (high)

Part of:
- Constitutive androstane receptor activation leading to hepatocellular adenomas and carcinomas in the mouse and the rat (AOP 107)
- Androgen receptor activation leading to hepatocellular adenomas and carcinomas (in mouse and rat) (AOP 117)
- Chronic cytotoxicity leading to hepatocellular adenomas and carcinomas (in mouse and rat) (AOP 118)

Description:
Clonally expanded cells (foci of cellular alteration – either eosinophilic, basophilic or clear cell) have been shown to be increased at tumorigenic dose levels of CAR activators such as phenobarbital, TCPOBOP and metofluthrin. As discussed for earlier key events, the CAR-mediated events that lead to an increase in altered foci lead to a greater abundance of cells with mutations in their DNA that are less responsive to normal cell-cell signaling and control mechanisms. As a result, these foci are considered preneoplastic lesions, and can progress with time into adenomas and carcinomas. The continued CAR-mediated stimulus for increased cell proliferation within these foci (e.g. as demonstrated in studies by Kolaja et al., 1996b) will also provide an environment where the mutant cells can survive and develop into tumors.

Biological plausibility:
The development of liver tumors in rodents, whether spontaneously or induced by a non-genotoxic carcinogen, has consistently included the development of altered foci as a precursor step to hepatocellular adenomas and carcinomas (Goldsworthy and Fransson-Steen, 2002; Tamura et al., 2015). These foci are considered preneoplastic lesions, and their ability to progress to form adenomas and/or carcinomas in rodents has been previously recognized. In the case of CAR activators, an increased incidence of preneoplastic foci has been consistently shown to precede tumor development, and there is a high biological plausibility for this Key Event Relationship (Elcombe et al., 2014; Goldsworthy and Fransson-Steen, 2002; Jones et al., 2009; Lake, 2009).

Empirical evidence:
The observed increase in numbers of preneoplastic foci, usually with eosinophilic staining properties, is observed with great regularity in mode of action work of CAR activating xenobiotics where histopathology at later times has been examined. This increase in foci (mixed or eosinophilic) after 2 years was observed at tumorigenic dose levels with metofluthrin in male rats (Deguchi et al., 2009), and at tumorigenic dose levels in mice treated with phenobarbital (Jones et al., 2009). With TCPOBOP in mice, multiple eosinophilic foci were reported to co-occur along with an increased incidence of eosinophilic adenomas and carcinomas after 60 weeks of treatment (Diwan et al., 1992).
In addition, experiments where the MIE (CAR activation) is blocked have been performed with these model CAR activators. For phenobarbital and TCPOBOP in mice, the early key events and the progression to increased altered foci and hepatocellular tumors were all blocked in CAR knockout mice (Huang et al., 2005; Yamamoto et al., 2004). Foci of cellular alteration in CAR knockout mice were also prevented in an initiation-promotion model using the CAR activators cyproconazole and fluconazole (Tamura et al., 2015), and the incidence of adenomas and carcinomas was similarly decreased (Tamura et al., 2015). Thus, there is strong support for the involvement of CAR activation in these mechanisms, and that the stated sequence of key events following CAR activation leads to an increase in pre-neoplastic foci and then liver tumors in mice and rats.

Uncertainties and inconsistencies:
The incidence of altered foci, and their staining properties (e.g. eosinophilic, basophilic, clear cell, mixed) are not always reported in published studies of carcinogenicity with CAR activation compounds. However, the consistent findings with well-known CAR activating compounds and their absence in CAR knockout mouse studies provide a strong basis for their existence in the CAR AOP.

Quantitative understanding:
In studies where their incidences are reported, increases in altered foci (primarily eosinophilic, or mixed) have typically occurred at the same dose levels where increases in hepatocellular adenomas and carcinomas occurred. With phenobarbital in male C57BL/10J mice, 1000 ppm (113 mg/kg/day) produced an increase in eosinophilic and clear cell foci and an increase in liver tumors, whereas 200 ppm (22 mg/kg/day) had no effects on either finding (Table 3) (Jones et al., 2009). With metofluthrin in male Wistar rats, 900 ppm and 1800 ppm produced increases in mixed foci and eosinophilic foci, respectively, and an increased incidence of liver tumors was observed at 900 ppm and above (Table 5) (Deguchi et al., 2009; Yamada et al., 2014). For metofluthrin in rats, 200 ppm represented a No Effect Level for both altered foci and hepatocellular tumors, and it also failed to produce any of the earlier key events in the proposed AOP for metofluthrin. Thus, for these well-studied CAR activators that have ample dose-response data, a strong quantitative understanding of this linkage is available in mice and in rats.

Taxonomic applicability:
Phenobarbital and other CAR activators do not produce liver tumors in long term studies in hamsters (Diwan et al., 1986; Elcombe et al., 2014). Consistent with the lack of effects on proliferation and on tumor development, Diwan et al. (1986) also reported that phenobarbital treatment at 500 ppm in the drinking water did not produce any increases in preneoplastic foci of cellular alteration compared to groups that received an initiator alone. Further, treatment of CAR knockout mice lacking the CAR nuclear receptor with phenobarbital or TCPOBOP produced none of the early key events (e.g. altered expression of CAR-responsive cell cycle genes, increased cell proliferation) and no increases in altered foci or tumors (Huang et al., 2005; Yamamoto et al., 2004). Therefore, the development of increased foci in the liver in response to treatment with CAR activators has strong data indicating it is specific to mice and rats, the species which also develop hepatocellular tumors in response to known CAR activators.

References:
[see reference list at end of this AOP; it includes all cited references]